Sarma2012 - Oscillations in MAPK cascade (S1) (BioModels BIOMD0000000440)

Organism: cellular organisms
Publication: PMID 22694947
Annotated as: GO:0000165

Sarma2012 - Oscillations in MAPK cascade (S1)
Two plausible designs (S1 and S2) of coupled positive and negative feedback loops of MAPK cascade has been described in this paper. This model corresponds to model S1 that comprises negative feedback from MK-PP to MKKK-P layer coupled to positive feedback from MK-PP to MKK-PP layer.
This model is described in the article:
Oscillations in MAPK cascade triggered by two distinct designs of coupled positive and negative feedback loops.
Sarma U, Ghosh I.
BMC Res Notes. 2012 Jun 13;5:287.
Abstract:
BACKGROUND:
Feedback loops, both positive and negative are embedded in the Mitogen Activated Protein Kinase (MAPK) cascade. In the three layer MAPK cascade, both feedback loops originate from the terminal layer and their sites of action are either of the two upstream layers. Recent studies have shown that the cascade uses coupled positive and negative feedback loops in generating oscillations. Two plausible designs of coupled positive and negative feedback loops can be elucidated from the literature; in one design the positive feedback precedes the negative feedback in the direction of signal flow and vice-versa in another. But it remains unexplored how the two designs contribute towards triggering oscillations in MAPK cascade. Thus it is also not known how amplitude, frequency, robustness or nature (analogous/digital) of the oscillations would be shaped by these two designs.
RESULTS:
We built two models of MAPK cascade that exhibited oscillations as function of two underlying designs of coupled positive and negative feedback loops. Frequency, amplitude and nature (digital/analogous) of oscillations were found to be differentially determined by each design. It was observed that the positive feedback emerging from an oscillating MAPK cascade and functional in an external signal processing module can trigger oscillations in the target module, provided that the target module satisfy certain parametric requirements. The augmentation of the two models was done to incorporate the nuclear-cytoplasmic shuttling of cascade components followed by induction of a nuclear phosphatase. It revealed that the fate of oscillations in the MAPK cascade is governed by the feedback designs. Oscillations were unaffected due to nuclear compartmentalization owing to one design but were completely abolished in the other case.
CONCLUSION:
The MAPK cascade can utilize two distinct designs of coupled positive and negative feedback loops to trigger oscillations. The amplitude, frequency and robustness of the oscillations in presence or absence of nuclear compartmentalization were differentially determined by two designs of coupled positive and negative feedback loops. A positive feedback from an oscillating MAPK cascade was shown to induce oscillations in an external signal processing module, uncovering a novel regulatory aspect of MAPK signal processing.

Compartments: compartment (size 1) GO:0005623

Species
- MKKK: symbol species_0; initial 1000; UniProt P04049 RAF1
- MKKK_P: symbol species_1; initial 0; UniProt P04049 RAF1; KEGG C00562
- MKK: symbol species_2; initial 4000; UniProt Q02750 MAP2K1
- MKK_P: symbol species_3; initial 0; UniProt Q02750 MAP2K1; KEGG C00562
- MKK_PP: symbol species_4; initial 0; UniProt Q02750 MAP2K1; KEGG C00562
- M: symbol species_5; initial 1000; UniProt P28482 MAPK1
- M_P: symbol species_6; initial 0; UniProt P28482 MAPK1; KEGG C00562
- M_PP: symbol species_7; initial 0; UniProt P28482 MAPK1; KEGG C00562
- P1: symbol species_8; initial 100; UniProt P51452 DUSP3
- P2: symbol species_9; initial 500; UniProt P51452 DUSP3
- P3: symbol species_10; initial 500; UniProt P51452 DUSP3

Reactions
1. 1: MKKK => MKKK_P
   modifiers: M_PP (lowers the rate), MKKK
   rate = compartment_0 * function_4_1_1(K1, KI, V1, species_0, species_7)
   with K1 = 20, KI = 9, V1 = 2.5
   GO:0016310
2. 3: MKK => MKK_P
   modifiers: MKKK_P (raises the rate), MKK_P, M_PP (raises the rate), MKK
   rate = compartment_0 * function_4_3_1(A, K3, Ka, k3, species_1, species_2, species_3, species_7)
   with A = 10, K3 = 20, Ka = 500, k3 = 0.1
   GO:0016310
3. 4: MKK_P => MKK_PP
   modifiers: MKKK_P (raises the rate), MKK (lowers the rate), M_PP (raises the rate), MKK_P
   rate = compartment_0 * function_4_4_1(A, K4, Ka, k4, species_1, species_2, species_3, species_7)
   with A = 10, K4 = 20, Ka = 500, k4 = 0.1
   GO:0016310
4. 7: M => M_P
   modifiers: MKK_PP (raises the rate), M_P, M
   rate = compartment_0 * function_4_7_1(K7, k7, species_4, species_5, species_6)
   with K7 = 20, k7 = 0.1
   GO:0016310
5. 8: M_P => M_PP
   modifiers: MKK_PP (raises the rate), M (lowers the rate), M_P
   rate = compartment_0 * function_4_8_1(K8, k8, species_4, species_5, species_6)
   with K8 = 20, k8 = 0.1
   GO:0016310
6. 2: MKKK_P => MKKK
   modifiers: P1 (raises the rate), MKKK_P
   rate = compartment_0 * function_4_2_1(K2, k2, species_1, species_8)
   with K2 = 200, k2 = 0.025
   GO:0016311
7. 5: MKK_PP => MKK_P
   modifiers: P2 (raises the rate), MKK_P, MKK_PP
   rate = compartment_0 * function_4_5_1(K5, k5, species_3, species_4, species_9)
   with K5 = 200, k5 = 0.1
   GO:0016311
8. 6: MKK_P => MKK
   modifiers: P2 (raises the rate), MKK_PP (lowers the rate), MKK_P
   rate = compartment_0 * function_4_6_1(K6, k6, species_3, species_4, species_9)
   with K6 = 200, k6 = 0.1
   GO:0016311
9. 9: M_PP => M_P
   modifiers: P3 (raises the rate), M_P, M, M_PP
   rate = compartment_0 * function_4_9_1(K9, k9, species_10, species_6, species_7)
   with K9 = 200, k9 = 0.1
   GO:0016311
10. 10: M_P => M
   modifiers: P3 (raises the rate), M_PP (lowers the rate), M, M_P
   rate = compartment_0 * function_4_10_1(K10, k10, species_10, species_6, species_7)
   with K10 = 200, k10 = 0.1
   GO:0016311

Functions
- function_4_1_1(K1, KI, V1, species_0, species_7) = V1 * species_0 / K1 / ((1 + species_0 / K1) * (1 + species_7 / KI))
- function_4_3_1(A, K3, Ka, k3, species_1, species_2, species_3, species_7) = k3 * species_1 * species_2 / K3 / (1 + species_2 / K3 + species_3 / K3) * (1 + A * species_7 / Ka) / (1 + species_7 / Ka)
- function_4_4_1(A, K4, Ka, k4, species_1, species_2, species_3, species_7) = k4 * species_1 * species_3 / K4 / (1 + species_3 / K4 + species_2 / K4) * (1 + A * species_7 / Ka) / (1 + species_7 / Ka)
- function_4_7_1(K7, k7, species_4, species_5, species_6) = k7 * species_4 * species_5 / K7 / (1 + species_5 / K7 + species_6 / K7)
- function_4_8_1(K8, k8, species_4, species_5, species_6) = k8 * species_4 * species_6 / K8 / (1 + species_5 / K8 + species_6 / K8)
- function_4_2_1(K2, k2, species_1, species_8) = k2 * species_8 * species_1 / K2 / (1 + species_1 / K2)
- function_4_5_1(K5, k5, species_3, species_4, species_9) = k5 * species_9 * species_4 / K5 / (1 + species_4 / K5 + species_3 / K5)
- function_4_6_1(K6, k6, species_3, species_4, species_9) = k6 * species_9 * species_3 / K6 / (1 + species_4 / K6 + species_3 / K6)
- function_4_9_1(K9, k9, species_10, species_6, species_7) = k9 * species_10 * species_7 / K9 / (1 + species_7 / K9 + species_6 / K9)
- function_4_10_1(K10, k10, species_10, species_6, species_7) = k10 * species_10 * species_6 / K10 / (1 + species_7 / K10 + species_6 / K10)